Causal activity model. Organism: Saccharomyces cerevisiae S288C.

1. sulfate adenylyltransferase (ATP) activity, enabled by MET3 [automatically integrated combinatorial: GO_REF:0000123]
   hydron + sulfate + ATP(4-) => diphosphoric acid + 5'-adenylyl sulfate(2-) [GO_REF:0000123]
   occurs in: cytosol [GO_REF:0000123]
   part of: sulfate assimilation [GO_REF:0000123]
   provides input for step 2 (MET14 adenylylsulfate kinase activity) [automatically integrated combinatorial: GO_REF:0000123]

2. adenylylsulfate kinase activity, enabled by MET14 [automatically integrated combinatorial: GO_REF:0000123]
   ATP(4-) + 5'-adenylyl sulfate(2-) => hydron + ADP(3-) + 3'-phosphonato-5'-adenylyl sulfate(4-) [GO_REF:0000123]
   occurs in: cytosol [GO_REF:0000123]
   part of: sulfate assimilation [GO_REF:0000123]
   provides input for step 3 (MET16 phosphoadenylyl-sulfate reductase (thioredoxin) activity) [automatically integrated combinatorial: GO_REF:0000123]

3. phosphoadenylyl-sulfate reductase (thioredoxin) activity, enabled by MET16 [automatically integrated combinatorial: GO_REF:0000123]
   3'-phosphonato-5'-adenylyl sulfate(4-) + thioredoxin => hydron + sulfite + adenosine 3',5'-bismonophosphate(4-) + thioredoxin [GO_REF:0000123]
   occurs in: cytosol [GO_REF:0000123]
   part of: sulfate assimilation [GO_REF:0000123]
   provides input for step 4 (CPX-3163 sulfite reductase (NADPH) activity) [automatically integrated combinatorial: GO_REF:0000123]

4. sulfite reductase (NADPH) activity, enabled by CPX-3163 (made of MET10, MET5) [automatically integrated combinatorial: GO_REF:0000123]
   hydron + sulfite + NADPH(4-) => water + hydrogen sulfide + NADP(3-) [GO_REF:0000123]
   occurs in: cytosol [GO_REF:0000123]
   part of: sulfate assimilation [GO_REF:0000123]

Gene products: CPX-3163, MET10, MET14, MET16, MET3, MET5

Model: assimilatory sulfate reduction I